SynGO synapse annotation of RPL8
GO-CAM causal activity model. Organism: Homo sapiens.
Rationale: PSD fractionation. Experimental description: Human and mouse cortical tissue
Gene products: RPL8

Annotated activities:
1. activity of RPL8 [PMID 23071613]
   occurs in: postsynapse (part of cerebral cortex) [PMID 23071613]